A KEGG ortholog group

[Pathways]
Nucleocytoplasmic transport (map03013)
MAPK signaling pathway - fly (map04013)

[Functional classification]
KEGG Orthology (KO) > Brite Hierarchies > Protein families: genetic information processing > Ribosome biogenesis
Ribosome biogenesis > Eukaryotic type > Pre-40S particles > Export and cytoplasmic maturation factors
Ribosome biogenesis > Eukaryotic type > Pre-60S particles > Export and cytoplasmic maturation factors

Name of this ortholog: importin-7
KEGG ortholog K20223
Symbol: IPO7, RANBP7

[Genes in model organisms]
Homo sapiens (human): IPO7
Mus musculus (house mouse): Ipo7
Drosophila melanogaster (fruit fly): msk
Saccharomyces cerevisiae (budding yeast): SXM1, NMD5
Arabidopsis thaliana (thale cress): SAD2, AT3G59020
Rattus norvegicus (rat): Ipo7
Danio rerio (zebrafish): ipo7
Schizosaccharomyces pombe (fission yeast): nmd5
Oryza sativa japonica (Japanese rice): 4329353, 4335508

[Cross-references]
COG: COG5656
GO: 0031267
TC: 1.I.1

[References]
Jakel S and Gorlich D. Importin beta, transportin, RanBP5 and RanBP7 mediate nuclear import of ribosomal proteins in mammalian cells. EMBO J 17:4491-502 (1998) PMID:9687515
